# EVX1 (even-skipped homeobox 1)

Organism: Homo sapiens
Source: CollecTRI
Content: signed transcription factor to target gene interactions collected from curated and text-mined resources

Activated targets (1):
- TNC (tenascin C): ExTRI, GEREDB; PMID 1372434

Repressed targets (1):
- GSC (goosecoid homeobox): SIGNOR, TRRUST; PMID 22178155

Targets with no sign in the literature, counted as activated by default (1):
- INHBA (inhibin subunit beta A): ExTRI; PMID 22178155
